Triglycerides
Gobiocypris rarus, Comparative Toxicogenomics Database, MeSH D014280

Effects on cell and tissue processes:
- [bisphenol A affects lipid metabolic process] which results in decreased abundance of Triglycerides, in Testis (PMID 37742580)
- [bisphenol A affects lipid metabolic process] which results in increased abundance of Triglycerides, in Liver (PMID 33621748)
- allicin inhibits the reaction [[bisphenol A affects triglyceride metabolic process] which results in increased abundance of Triglycerides], in Liver (PMID 36860429)
- Bile Acids and Salts inhibits the reaction [[bisphenol A affects triglyceride metabolic process] which results in increased abundance of Triglycerides], in Liver (PMID 36860429)
- [bisphenol A affects triglyceride metabolic process] which results in increased abundance of Triglycerides, in Liver (PMID 33621748, 34863079, 36860429)
- [bisphenol A affects triglyceride metabolic process] which results in increased abundance of Triglycerides, in Plasma (PMID 34863079)
- Inositol inhibits the reaction [[bisphenol A affects triglyceride metabolic process] which results in increased abundance of Triglycerides], in Liver (PMID 36860429)
- Resveratrol inhibits the reaction [[bisphenol A affects triglyceride metabolic process] which results in increased abundance of Triglycerides], in Liver (PMID 36860429)
